MNXR103491: RE0935

Reaction: alpha-maltohexaose + H2O = alpha-maltopentaose + beta-D-fructose
Mass and charge balanced.

The same reaction in each source database:
- BiGG RE0935C (RE0935): D-Fructose + Maltopentaose = H2O H2O + Maltohexaose
- VMH RE0935C: Water + Maltohexaose => D-Fructose + maltopentaose
